Category: 19p13.3
Organism: Homo sapiens
Source: CancerGeneCensus, chr band

Members (8):
FSTL3, GNA11, MAP2K2, MLLT1, SH3GL1, STK11, TCF3, VAV1